Pathway: IMP biosynthesis via de novo pathway
Organism: Staphylococcus aureus (strain USA300 / TCH1516)

Class: Purine metabolism

Sub-pathway: 5-amino-1-(5-phospho-D-ribosyl)imidazole from N(2)-formyl-N(1)-(5-phospho-D-ribosyl)glycinamide
Step 1 of 2: Phosphoribosylformylglycinamidine synthase subunit PurL, gene purL (USA300HOU_1014), UniProt A8Z1L1, EC 6.3.5.3
  N(2)-formyl-N(1)-(5-phospho-beta-D-ribosyl)glycinamide + L-glutamine + ATP + H2O = 2-formamido-N(1)-(5-O-phospho-beta-D-ribosyl)acetamidine + L-glutamate + ADP + phosphate + H(+) [RHEA:17129]
  Location: Cytoplasm
  Function: Part of the phosphoribosylformylglycinamidine synthase complex involved in the purines biosynthetic pathway. Catalyzes the ATP-dependent conversion of formylglycinamide ribonucleotide (FGAR) and glutamine to yield formylglycinamidine ribonucleotide (FGAM) and glutamate. The FGAM synthase complex is composed of three subunits. PurQ produces an ammonia molecule by converting glutamine to glutamate. PurL transfers the ammonia molecule to FGAR to form FGAM in an ATP-dependent manner. PurS interacts with PurQ and PurL and is thought to assist in the transfer of the ammonia molecule from PurQ to PurL.
  Evidence for the pathway: by sequence model
Step 2 of 2: Phosphoribosylformylglycinamidine cyclo-ligase, gene purM (USA300HOU_1016), UniProt A8Z1L3, EC 6.3.3.1
  2-formamido-N(1)-(5-O-phospho-beta-D-ribosyl)acetamidine + ATP = 5-amino-1-(5-phospho-beta-D-ribosyl)imidazole + ADP + phosphate + H(+) [RHEA:23032]
  Location: Cytoplasm
  Evidence for the pathway: by sequence model

Sub-pathway: 5-amino-1-(5-phospho-D-ribosyl)imidazole-4-carboxamide from 5-amino-1-(5-phospho-D-ribosyl)imidazole-4-carboxylate
Step 1 of 2: Phosphoribosylaminoimidazole-succinocarboxamide synthase, gene purC (USA300HOU_1011), UniProt A8Z1K8, EC 6.3.2.6
  5-amino-1-(5-phospho-D-ribosyl)imidazole-4-carboxylate + L-aspartate + ATP = (2S)-2-[5-amino-1-(5-phospho-beta-D-ribosyl)imidazole-4-carboxamido]succinate + ADP + phosphate + 2 H(+) [RHEA:22628]
  Evidence for the pathway: by sequence model
